Category: Kidney Failure, Chronic
Organism: Homo sapiens
Source: DisGeNet, disease

Members (46):
- ABCA1, ABCG1, ACAT1, ACE, ADIPOQ, ADIPOR1, ALB, CAT, CBR1, CCL2, CD68, CPT1A, CRP, CYBA, CYBB, CYP2B6, CYP2C19, EPO, FABP1, FASN, GUCA2B, HAMP, HBEGF, HMGCR, HMOX1, IGF1, IL6, MLXIPL, MSR1, MYH9, NCF1, NFKB1, NGF, NOX4, PAX2, PPARA, PTGS1, PTGS2, RELA, RETN, SCARB1, SERPINE1, SREBF1, SREBF2, TGFB1, TNF